Organism: Xanthobacter versatilis

Sub-pathway: L-methionine from S-methyl-5-thio-alpha-D-ribose 1-phosphate
Step 3 of 6: Enolase-phosphatase E1, gene mtnC (Xaut_2913), UniProt A7IJF6, EC 3.1.3.77
  5-methylsulfanyl-2,3-dioxopentyl phosphate + H2O = 1,2-dihydroxy-5-(methylsulfanyl)pent-1-en-3-one + phosphate [RHEA:21700]
  Cofactors: Mg(2+)
  Function: Bifunctional enzyme that catalyzes the enolization of 2,3-diketo-5-methylthiopentyl-1-phosphate (DK-MTP-1-P) into the intermediate 2-hydroxy-3-keto-5-methylthiopentenyl-1-phosphate (HK-MTPenyl-1-P), which is then dephosphorylated to form the acireductone 1,2-dihydroxy-3-keto-5-methylthiopentene (DHK-MTPene).
  Evidence for the pathway: by sequence model
Step 4 of 6: Enolase-phosphatase E1, gene mtnC (Xaut_2913), UniProt A7IJF6, EC 3.1.3.77
  5-methylsulfanyl-2,3-dioxopentyl phosphate + H2O = 1,2-dihydroxy-5-(methylsulfanyl)pent-1-en-3-one + phosphate [RHEA:21700]
  Cofactors: Mg(2+)
  Evidence for the pathway: by sequence model

Pathway: L-methionine biosynthesis via salvage pathway (amino-acid biosynthesis) in Xanthobacter versatilis.
